MIR1273C (Homo sapiens): relations recorded in Comparative Toxicogenomics Database

MIR1273C is affected by decabromodiphenyl ether [PMID 34166751].